CC2D1B (coiled-coil and C2 domain containing 1B)
Homo sapiens, OmniPath curated transcription factor targets

Targets, with the resources that list them (1):
- HTR1A (5-hydroxytryptamine receptor 1A): CollecTRI, SIGNOR; PMID 19423080
